lutein + O2 = (3R,6R)-hydroxy-alpha-ionone + (3R)-3-hydroxy-10'-apo-beta-carotenal
Rhea reaction RHEA:68428

Left side:
- lutein: CHEBI:28838; formula C40H56O2, charge 0; SMILES CC1=C[C@H](O)CC(C)(C)[C@H]1/C=C/C(C)=C/C=C/C(C)=C/C=C/C=C(C)/C=C/C=C(C)/C=C/C1=C(C)C[C@@H](O)CC1(C)C
- O2 [dioxygen]: CHEBI:15379; formula O2, charge 0; SMILES O=O
Right side:
- (3R,6R)-hydroxy-alpha-ionone [(3R,6R)-hydroxy-α-ionone]: CHEBI:177904; formula C13H20O2, charge 0; SMILES CC(=O)/C=C/[C@H]1C(C)=C[C@H](O)CC1(C)C
- (3R)-3-hydroxy-10'-apo-beta-carotenal [(3R)-3-hydroxy-10'-apo-β-carotenal]: CHEBI:177902; formula C27H36O2, charge 0; SMILES CC1=C(/C=C/C(C)=C/C=C/C(C)=C/C=C/C=C(C)/C=C/C=O)C(C)(C)C[C@H](O)C1
Reaction SMILES (left to right): CC1=C[C@H](O)CC(C)(C)[C@H]1/C=C/C(C)=C/C=C/C(C)=C/C=C/C=C(C)/C=C/C=C(C)/C=C/C1=C(C)C[C@@H](O)CC1(C)C.O=O>>CC(=O)/C=C/[C@H]1C(C)=C[C@H](O)CC1(C)C.[H]C(=O)/C=C/C(C)=C/C=C/C=C(C)/C=C/C=C(C)/C=C/C1=C(C)C[C@@H](O)CC1(C)C
Status: approved, chemically balanced.

Enzymes curated in Swiss-Prot (5 proteins, 5 organisms):
- Mus musculus (Mouse): Bco2, Carotenoid-cleaving dioxygenase, mitochondrial (Q99NF1; physiological direction left-to-right; experimental; PMID:21106934)
- Mustela putorius furo (European domestic ferret) (Mustela furo): BCO2, Carotenoid-cleaving dioxygenase, mitochondrial (Q6QT07; physiological direction left-to-right; experimental; PMID:21081106)
- Homo sapiens (Human): BCO2, Carotenoid-cleaving dioxygenase, mitochondrial (Q9BYV7; physiological direction left-to-right; by similarity)
- Macaca fascicularis (Crab-eating macaque) (Cynomolgus monkey): BCO2, Carotenoid-cleaving dioxygenase, mitochondrial (Q8HXG8; physiological direction left-to-right; by similarity)
- Pongo abelii (Sumatran orangutan) (Pongo pygmaeus abelii): BCO2, Carotenoid-cleaving dioxygenase, mitochondrial (Q5RF16; physiological direction left-to-right; by similarity)

Literature: PMID:21106934, PMID:21081106
